Caption: Schematic representation of the mevalonate pathway. The image describes the production of cholesterol and steroids via the activity HMGCR [image taken from Thurnher et al. ()]
Paper: Andrographolide is an Alternative Treatment to Overcome Resistance in ER-Positive Breast Cancer via Cholesterol Biosynthesis Pathway. Harishini Rajaratinam, et al. Malays J Med Sci. 2019 Sep;26(5):6-20. PMC6839656, Figure 3
Pathway figure: Schematic representation of the mevalonate pathway
